cyclopropanated alpha meroacid AMP (2 cyclopropane rings) (cpd15976) in ModelSEED biochemistry

formula C62H111N5O8P, charge -1, mass 1084.0

BiGG meroacidcyc2AMP

Formed in:
- AMP + H+ + cyclopropanated alpha meroacid ACP (2 cyclopropane rings) <=> ACP + cyclopropanated alpha meroacid AMP (2 cyclopropane rings) (rxn10654)
Consumed in:
- 2 H2O + carboxy hexacosanoyl-CoA + cyclopropanated alpha meroacid AMP (2 cyclopropane rings) <=> CoA + CO2 + AMP + 2 H+ + mycolate (2 cyclopropanated rings) (rxn10669)